Heterogeneous nuclear ribonucleoproteins
Organism: Homo sapiens
Source: HGNC, mainclass

Members (26):
FUS, HNRNPA0, HNRNPA1, HNRNPA1L2, HNRNPA2B1, HNRNPA3, HNRNPAB, HNRNPC, HNRNPD, HNRNPDL, HNRNPF, HNRNPH1, HNRNPH2, HNRNPH3, HNRNPK, HNRNPL, HNRNPLL, HNRNPM, HNRNPR, HNRNPU, PCBP1, PCBP2, PTBP1, PTBP2, RBMX, SYNCRIP